Relations of Homo sapiens CTDSPL in Comparative Toxicogenomics Database, through Pathway Commons
Pathway Commons computed the links between genes from records about chemicals. Many just mean that two genes share a chemical or a treatment in the cited papers.

CTDSPL has its expression controlled by INS [PMID 28628672]; NOG [PMID 27188386]; PPARA [PMID 19710929].
CTDSPL is affected by 2,3,7,8-tetrachlorodibenzodioxine [PMID 21632981, 33387578]; 2-methylcholine [PMID 21179406]; 3-isobutyl-1-methyl-7H-xanthine [PMID 28628672]; Aflatoxin B2 alpha [PMID 30157460]; Arsenic [PMID 25304211]; CGP 52608 [PMID 28238834]; FR900359 [PMID 37730182]; N(alpha)-methyl-L-tryptophan [PMID 31054353]; Phosphorus [PMID 17715259]; S-(1,2-dichlorovinyl)-L-cysteine [PMID 35811015]; Vitamin E [PMID 19244175]; aflatoxin B1 [PMID 27153756, 30157460]; arachidonic acid [PMID 16704987]; benzo[a]pyrene [PMID 19770486, 20064835, 27901495]; bisphenol A [PMID 30903817, 31601247]; bisphenol F [PMID 28628672]; butanal [PMID 26079696]; cisplatin [PMID 27392435]; copper(II) sulfate [PMID 19549813]; coumarin [PMID 35688186]; cyclosporin A [PMID 25562108]; dexamethasone [PMID 28628672]; dorsomorphin [PMID 27188386]; indometacin [PMID 28628672]; lipopolysaccharide [PMID 35811015].
CTDSPL is affected by nickel atom [PMID 24768652, 25583101]; paracetamol [PMID 21420995, 33387578]; paricalcitol [PMID 17715259]; phenobarbital [PMID 19159669]; pirinixic acid [PMID 19710929]; potassium chromate [PMID 22714537]; progesterone [PMID 18497975]; silicon dioxide [PMID 25351596]; sodium arsenite [PMID 28589171]; sunitinib [PMID 31533062]; tert-butyl hydroperoxide [PMID 15336504]; triacsin C [PMID 16704987]; trichostatin A [PMID 24935251]; urethane [PMID 28818685]; valproic acid [PMID 23179753, 24383497, 26272509, 27188386, 29154799].
CTDSPL is in a complex with RORA.